Pathway figure: Structure, biosynthesis, and biological roles of fetuin-A: A review
Paper: The structure, biosynthesis, and biological roles of fetuin-A: A review. Endeshaw Chekol Abebe, et al. Front Cell Dev Biol. 2022;10:945287. PMC9340150, F4
Automatic matches of the figure's words to Mus musculus gene names (unchecked): ras, Mtor, tk

Caption: The postulated regulatory mechanism of fetuin-A in insulin signaling. Fetuin-A interacts with the tandem Fn3 situated in the extracellular domain of the transmembrane subunit of the RTK, which is away from the binding site of insulin. The D3 domain of fetuin-A is postulated to bind with the RTK. The interaction of fetuin-A with insulin receptor switches off the intracellular insulin signaling pathway by impairing the autophosphorylation of tyrosine kinase and IRS-1, as well as lowers glucose uptake by inhibiting phosphorylation of AKT, AS160, and GLUT4 (as shown in dotted lines), and thus controlling the overall insulin signaling pathway. Abbreviations: As160, Akt substrate of 160 kDa; Fn3, fibronectin type 3 domains; GLUT4, glucose transporter 4; GSK3, Glycogen synthase kinase 3; IRS-1, insulin receptor substrate-1; MAPK, Mitogen-activated protein kinase; MEK, MAPK kinase; PI-3k, Phosphoinositide 3-kinase; TK, Tyrosine kinase.
